Relations of Homo sapiens SLC7A2 in Comparative Toxicogenomics Database, through Pathway Commons
This database curates links between chemicals and genes. Its gene-to-gene pairs are inferred by rule, often only because both genes are linked to the same chemical, so the cited papers may not show a direct effect.

SLC7A2 has its expression controlled by NOG [PMID 27188386].
SLC7A2 is affected by 17beta-estradiol [PMID 17404688, 19167446, 21185374, 32387340, 36828454]; Bisphenol B [PMID 32387340]; CGP 52608 [PMID 28238834]; Copper [PMID 20971185]; Mercury [PMID 19937285]; S-(1,2-dichlorovinyl)-L-cysteine [PMID 35811015]; T-2 toxin [PMID 31863870]; acrolein [PMID 32699268]; aflatoxin B1 [PMID 19770486, 27153756]; all-trans-retinoic acid [PMID 15894607, 21934132, 33167477]; alpha-pinene [PMID 32699268]; aristolochic acid A [PMID 33212167]; benzo[a]pyrene [PMID 27901495]; bisphenol A [PMID 25181051, 30951980, 32387340, 36232920, 36828454]; calcitriol [PMID 21592394]; cisplatin [PMID 27594783]; crocidolite asbestos [PMID 24160326, 25757056]; cyclosporin A [PMID 20106945, 25562108, 27989131]; cytarabine [PMID 21198554]; diallyl trisulfide [PMID 34995734]; dorsomorphin [PMID 27188386]; leflunomide [PMID 28988120]; lipopolysaccharide [PMID 23415871, 35811015]; medroxyprogesterone acetate [PMID 20843944]; mercury dibromide [PMID 26272509, 27188386].
SLC7A2 is affected by methylmercury chloride [PMID 23179753]; nickel dichloride [PMID 17312168]; ozone [PMID 32699268]; paracetamol [PMID 21420995]; perfluorononanoic acid [PMID 32588087]; phenylmercury acetate [PMID 26272509, 27188386]; picene [PMID 32251684]; progesterone [PMID 17404688]; ribonucleotide; sunitinib [PMID 31533062]; testosterone [PMID 20403060, 21592394, 21669218]; trichostatin A [PMID 24935251, 26272509, 27188386]; valproic acid [PMID 23179753, 24383497, 24935251, 26272509, 27188386, 28001369 and 1 more]; volatile organic compound [PMID 32699268]; zearalenone [PMID 36828454]; zidovudine [PMID 24292225]; zoledronic acid [PMID 24714768].
SLC7A2 is in a complex with RORA.